PLC gamma signaling ( PDGF signaling pathway )

Organism: Homo sapiens
Source: INOH (Pathway Commons 12) MI0036165

Evidence (PubMed): 10508235, 10579907

Steps in order:

Step 1. Binding
2 PDGFRa_p {5 x phosphorylated} [integral component of plasma membrane] + PLC gamma1 [cytosol] -> PDGFR-aa:PLC gamma1 {form 2} [plasma membrane]
Where:
  PDGFRa_p: any of PDGFRA
  PLC gamma1: any of PLCG1
  PDGFR-aa:PLC gamma1 {form 2} = complex of PDGFR-aa {form 1}, PLC gamma1
  PDGFR-aa {form 1} = complex of 2 PDGFRa_p {5 x phosphorylated}
Evidence (PubMed): 10579907
Leads to: step 2

Step 2. Phosphorylation reaction
PLC gamma1 -> PLC gamma1_p {phosphorylated at 1254, phosphorylated at 783, phosphorylated at 775, phosphorylated at 771, phosphorylated at 472}
Compartment: plasma membrane (extrinsic to internal side of plasma membrane)
Catalysed by: PDGFRa_p {5 x phosphorylated} [integral component of plasma membrane]
Where:
  PLC gamma1_p: any of PLCG1
Evidence (PubMed): 10579907, 15879121
Leads to: step 3

Step 3. Dissociation
PDGFR-aa:PLC gamma1 {form 1} [plasma membrane] -> PLC gamma1_p {phosphorylated at 1254, phosphorylated at 783, phosphorylated at 775, phosphorylated at 771, phosphorylated at 472} [cytosol] + PDGFR-aa {form 1} [integral component of plasma membrane]
Where:
  PDGFR-aa:PLC gamma1 {form 1} = complex of PDGFR-aa {form 1}, PLC gamma1_p {phosphorylated at 1254, phosphorylated at 783, phosphorylated at 775, phosphorylated at 771, phosphorylated at 472}
Evidence (PubMed): 10579907
Leads to: step 4

Step 4. Binding
PLC gamma1_p {phosphorylated at 783, phosphorylated at 775, phosphorylated at 771, phosphorylated at 472, phosphorylated at 1254} [cytosol] + PIP3 [plasma membrane (intrinsic to internal side of plasmamembrane)] -> PLC gamma1:PIP3 [plasma membrane]
Where:
  PIP3 = 1-phosphatidyl-1D-myo-inositol 3,4,5-trisphosphate
  PLC gamma1:PIP3 = complex of PLC gamma1_p {phosphorylated at 1254, phosphorylated at 783, phosphorylated at 775, phosphorylated at 771, phosphorylated at 472}, PIP3
Evidence (PubMed): 10579907
Leads to: step 5

Step 5. Hydrolysis
PIP2 -> DAG + IP3
Compartment: plasma membrane (intrinsic to internal side of plasmamembrane)
Catalysed by: PLC gamma1_p {phosphorylated at 1254, phosphorylated at 783, phosphorylated at 775, phosphorylated at 771, phosphorylated at 472} [plasma membrane (extrinsic to internal side of plasma membrane)]
Where:
  PIP2 = 1-phosphatidyl-1D-myo-inositol 4,5-bisphosphate
  DAG = diglyceride
  IP3 = 1D-myo-inositol 1,4,5-trisphosphate
Evidence (PubMed): 7486687, 10579907

Participating genes (2): PDGFRA, PLCG1